# 2,3-bisphosphoglycerate-dependent phosphoglycerate mutase (gene GPMA, UniProt P59159, HMDBP13247); also called BPG-dependent PGAM, PGAM, Phosphoglyceromutase, dPGM

Organism: Bifidobacterium longum NCC2705
EC: 5.4.2.11
Specific function: Catalyzes the interconversion of 2-phosphoglycerate and 3-phosphoglycerate.
Domains: PGAM (PF00300)

## Pathways
Biosynthesis of amino acids (map01230); Biosynthesis of secondary metabolites (map01110); Carbon metabolism (map01200); Glycine, serine and threonine metabolism (map00260); glycolysis; Glycolysis / Gluconeogenesis (map00010); Methane metabolism (map00680); Microbial metabolism in diverse environments (map01120)

## Gene Ontology
Biological process: gluconeogenesis; glycolysis
Molecular function: 2,3-bisphosphoglycerate-dependent phosphoglycerate mutase activity

## References
PMID 12381787